Type: protein
Organism: Homo sapiens

Targets:
[this protein] destabilizes PACRG by polyubiquitination. PMID 12150907
[this protein] destabilizes PSMD4 by polyubiquitination. PMID 19240029
[this protein] destabilizes RHOT2 by polyubiquitination. PMID 22078885
[this protein] destabilizes SEPTIN5 by polyubiquitination. PMID 14559152
[this protein] destabilizes SYT11 by polyubiquitination. PMID 12925569
[this protein] destabilizes ZNF746 by polyubiquitination. PMID 21376232
[this protein] up-regulates EPS15 by ubiquitination. PMID 16862145
[this protein] stabilizes SNCAIP by ubiquitination. PMID 11590439
[this protein] destabilizes APEX1 by ubiquitination. PMID 27148961
[this protein] down-regulates the quantity of APP by ubiquitination. PMID 32344772
[this protein] destabilizes BAX by ubiquitination at Lys128. PMID 28760928
[this protein] destabilizes BCL2L1 by ubiquitination. PMID 28038320
[this protein] down-regulates the quantity of CAV1 by ubiquitination. PMID 26627850
[this protein] destabilizes CDKN1A by ubiquitination. PMID 28656059
[this protein] destabilizes DDIT4 by ubiquitination. PMID 25101677
[this protein] down-regulates the quantity of DNM1L by ubiquitination. PMID 27597885
[this protein] down-regulates the activity of EPS15 by ubiquitination. PMID 16862145
[this protein] destabilizes GPR37 by ubiquitination. PMID 12666095
[this protein] destabilizes GRIK2 by ubiquitination. PMID 25316086
[this protein] destabilizes HIF1A by ubiquitination at Lys477. PMID 29180628
[this protein] destabilizes HIF3A by ubiquitination. PMID 27551449
[this protein] destabilizes HSD17B10 by ubiquitination. PMID 25591737
[this protein] down-regulates the activity of LTF by ubiquitination at Lys649. PMID 32786404
[this protein] down-regulates the quantity of MFN1 by ubiquitination. PMID 20871098
[this protein] down-regulates the quantity of MFN2 by ubiquitination. PMID 20871098
[this protein] destabilizes PARK7 by ubiquitination. PMID 17846173
[this protein] destabilizes PHGDH by ubiquitination at Lys330. PMID 32478681
[this protein] down-regulates the quantity of PLCG1 by ubiquitination. PMID 19663908
[this protein] destabilizes RANBP2 by ubiquitination. PMID 16332688
[this protein] destabilizes RHOT1 by ubiquitination. PMID 24647965
[this protein] destabilizes SEPTIN4 by ubiquitination. PMID 22792159
[this protein] down-regulates the quantity of SEPTIN5 by ubiquitination. PMID 11078524
[this protein] destabilizes SNCA by ubiquitination. PMID 12666095
[this protein] destabilizes SNCAIP by ubiquitination. PMID 11590439
[this protein] destabilizes SQSTM1 by ubiquitination at Lys13. PMID 26746706
[this protein] destabilizes ZNF746 by ubiquitination. PMID 28122242

Regulator: PRKN
Identifier: O60260
Protein name: E3 ubiquitin-protein ligase parkin